MetaCyc pathway: trans-lycopene biosynthesis I

6 reactions in ModelSEED biochemistry, ordered through shared intermediates.

1. rxn01489 | Geranylgeranyl-diphosphate:geranylgeranyl-diphosphate geranylgeranyltransferase | 2 Geranylgeranyl diphosphate => PPi + Prephytoene diphosphate | EC 2.5.1.32, 2.5.1.99
2. rxn02945 | prephytoene diphosphate:geranylgeranyl-diphosphate geranylgeranyltransferase | Prephytoene diphosphate <=> PPi + 15-cis-Phytoene | EC 2.5.1.32
3. rxn24571 | 15-cis-phytoene desaturase | 15-cis-Phytoene + Acceptor <=> Phytofluene + Donor-H2 | EC 1.3.99.-
4. rxn24572 | all-trans phytofluene desaturase | Phytofluene + Acceptor <=> zeta-Carotene + Donor-H2 | EC 1.3.99.-
5. rxn24570 | Crtlb | zeta-Carotene + Acceptor <=> Neurosporene + Donor-H2 | EC 1.3.99.-
6. rxn22878 | all-trans-neurosporene desaturase | Neurosporene + Acceptor <=> Lycopene + Donor-H2 | EC 1.3.99.-

Classes: Lycopene Biosynthesis; C40 Carotenoid Biosynthesis; Tetraterpenoid Biosynthesis; Carotenoid Biosynthesis; Terpenoid Biosynthesis; Secondary Metabolite Biosynthesis

Contained in: β-carotene biosynthesis (engineered)

Contains: neurosporene biosynthesis